RHEA:42524: 23S rRNA pseudouridine(1911/1915/1917) synthase

Enzyme classification: EC 5.4.99.23, 23S rRNA pseudouridine(1911/1915/1917) synthase
Equation: uridine(1911/1915/1917) in 23S rRNA = pseudouridine(1911/1915/1917) in 23S rRNA
Left side:
- uridine(1911/1915/1917) in 23S rRNA: GENERIC:10097; reactive part UMP residue (CHEBI:65315, position 1911); reactive part UMP residue (CHEBI:65315, position 1915); reactive part UMP residue (CHEBI:65315, position 1917)
Right side:
- pseudouridine(1911/1915/1917) in 23S rRNA: GENERIC:10098; reactive part psi-uridine residue (CHEBI:65314, position 1911); reactive part psi-uridine residue (CHEBI:65314, position 1915); reactive part psi-uridine residue (CHEBI:65314, position 1917)
Reaction SMILES (left to right): *O[C@H]1[C@@H](O)[C@H](N2C=CC(=O)NC2=O)O[C@@H]1COP(*)(=O)[O-].*O[C@H]1[C@@H](O)[C@H](N2C=CC(=O)NC2=O)O[C@@H]1COP(*)(=O)[O-].*O[C@H]1[C@@H](O)[C@H](N2C=CC(=O)NC2=O)O[C@@H]1COP(*)(=O)[O-]>>*O[C@H]1[C@@H](O)[C@H](C2=CNC(=O)NC2=O)O[C@@H]1COP(*)(=O)[O-].*O[C@H]1[C@@H](O)[C@H](C2=CNC(=O)NC2=O)O[C@@H]1COP(*)(=O)[O-].*O[C@H]1[C@@H](O)[C@H](C2=CNC(=O)NC2=O)O[C@@H]1COP(*)(=O)[O-]
Status: approved, chemically balanced.
Gene Ontology function: GO:0160140 23S rRNA pseudouridine(1911/1915/1917) synthase activity
Cross-references: EcoCyc RXN-11837; MetaCyc RXN-11837

Enzymes curated in Swiss-Prot (28 proteins, 28 organisms):
- Escherichia coli (strain K12): rluD, Ribosomal large subunit pseudouridine synthase D (P33643; experimental; PMID:11087118, PMID:11453071, PMID:17937767, PMID:9814761)
- Blochmanniella floridana: rluD, Ribosomal large subunit pseudouridine synthase D (P59838; by similarity)
- Borreliella burgdorferi (strain ATCC 35210 / DSM 4680 / CIP 102532 / B31) (Borrelia burgdorferi): rluD, Ribosomal large subunit pseudouridine synthase D (P70870; by similarity)
- Buchnera aphidicola subsp. Acyrthosiphon pisum (strain APS) (Acyrthosiphon pisum symbiotic bacterium): rluD, Ribosomal large subunit pseudouridine synthase D (P57481; by similarity)
- Buchnera aphidicola subsp. Baizongia pistaciae (strain Bp): rluD, Ribosomal large subunit pseudouridine synthase D (Q89AD9; by similarity)
- Buchnera aphidicola subsp. Schizaphis graminum (strain Sg): rluD, Ribosomal large subunit pseudouridine synthase D (Q8K9E9; by similarity)
- Escherichia coli O157:H7: rluD, Ribosomal large subunit pseudouridine synthase D (Q8X9F0; by similarity)
- Escherichia coli O6:H1 (strain CFT073 / ATCC 700928 / UPEC): rluD, Ribosomal large subunit pseudouridine synthase D (P65834; by similarity)
- Haemophilus ducreyi (strain 35000HP / ATCC 700724): rluD, Ribosomal large subunit pseudouridine synthase D (Q9L7A7; by similarity)
- Haemophilus influenzae (strain ATCC 51907 / DSM 11121 / KW20 / Rd): rluD, Ribosomal large subunit pseudouridine synthase D (P44445; by similarity)
- Neisseria meningitidis serogroup A / serotype 4A (strain DSM 15465 / Z2491): rluD, Ribosomal large subunit pseudouridine synthase D (Q9JVB6; by similarity)
- Neisseria meningitidis serogroup B (strain ATCC BAA-335 / MC58): rluD, Ribosomal large subunit pseudouridine synthase D (Q9K0B0; by similarity)
- Nitrosomonas europaea (strain ATCC 19718 / CIP 103999 / KCTC 2705 / NBRC 14298): rluD, Ribosomal large subunit pseudouridine synthase D (Q82WZ5; by similarity)
- Pasteurella multocida (strain Pm70): rluD, Ribosomal large subunit pseudouridine synthase D (Q9CKA6; by similarity)
- Pseudomonas aeruginosa (strain ATCC 15692 / DSM 22644 / CIP 104116 / JCM 14847 / LMG 12228 / 1C / PRS 101 / PAO1): rluD, Ribosomal large subunit pseudouridine synthase D (P33640; by similarity)
- Ralstonia nicotianae (strain ATCC BAA-1114 / GMI1000) (Ralstonia solanacearum): rluD, Ribosomal large subunit pseudouridine synthase D (Q8XYX8; by similarity)
- Salmonella typhi: rluD, Ribosomal large subunit pseudouridine synthase D (P65837; by similarity)
- Salmonella typhimurium (strain LT2 / SGSC1412 / ATCC 700720): rluD, Ribosomal large subunit pseudouridine synthase D (P65836; by similarity)
- Shigella flexneri: rluD, Ribosomal large subunit pseudouridine synthase D (P65835; by similarity)
- Vibrio cholerae serotype O1 (strain ATCC 39315 / El Tor Inaba N16961): rluD, Ribosomal large subunit pseudouridine synthase D (Q9KU20; by similarity)
- Vibrio parahaemolyticus serotype O3:K6 (strain RIMD 2210633): rluD, Ribosomal large subunit pseudouridine synthase D (Q87S65; by similarity)
- Vibrio vulnificus (strain CMCP6): rluD, Ribosomal large subunit pseudouridine synthase D (Q8DEV0; by similarity)
- Xanthomonas campestris pv. campestris (strain ATCC 33913 / DSM 3586 / NCPPB 528 / LMG 568 / P 25): rluD, Ribosomal large subunit pseudouridine synthase D (Q8P682; by similarity)
- Xanthomonas citri pv. citri (strain 306): rluD, Ribosomal large subunit pseudouridine synthase D (Q8PHN2; by similarity)
- Xylella fastidiosa (strain 9a5c): rluD, Ribosomal large subunit pseudouridine synthase D (Q9PET9; by similarity)
- Xylella fastidiosa (strain Temecula1 / ATCC 700964): rluD, Ribosomal large subunit pseudouridine synthase D (Q87AR7; by similarity)
- Yersinia pestis: rluD, Ribosomal large subunit pseudouridine synthase D (Q8ZBV7; by similarity)
- Zymomonas mobilis subsp. mobilis (strain ATCC 31821 / ZM4 / CP4): rluD, Ribosomal large subunit pseudouridine synthase D (P50513; by similarity)

Literature: PMID:14659742, PMID:17937767
